Reaction catalysed:
- CDP-alpha-D-abequose + alpha-D-Man-(1->4)-alpha-L-Rha-(1->3)-alpha-D-Gal-di-trans,octa-cis-undecaprenyl diphosphate = alpha-D-Abe-(1->3)-alpha-D-Man-(1->4)-alpha-L-Rha-(1->3)-alpha-D-Gal-di-trans,octa-cis-undecaprenyl diphosphate + CDP + H(+)
Rhea reactions: CDP-alpha-D-abequose + alpha-D-Man-(1->4)-alpha-L-Rha-(1->3)-alpha-D-Gal-di-trans,octa-cis-undecaprenyl diphosphate = alpha-D-Abe-(1->3)-alpha-D-Man-(1->4)-alpha-L-Rha-(1->3)-alpha-D-Gal-di-trans,octa-cis-undecaprenyl diphosphate + CDP + H(+) (RHEA:34183); CDP-3,6-dideoxy-alpha-D-mannose + alpha-D-Man-(1->4)-alpha-L-Rha-(1->3)-alpha-D-Gal-di-trans,octa-cis-undecaprenyl diphosphate = alpha-D-Tyv-(1->3)-alpha-D-Man-(1->4)-alpha-L-Rha-(1->3)-alpha-D-Gal-di-trans,octa-cis-undecaprenyl diphosphate + CDP + H(+) (RHEA:65704)
Pathways recorded on its proteins:
- Bacterial outer membrane biogenesis; LPS O-antigen biosynthesis (1)

Swiss-Prot proteins (1 in 1 organisms):
- Salmonella typhimurium (strain LT2 / SGSC1412 / ATCC 700720): rfbV (P26401)

This is EC 2.4.1.60, CDP-abequose:alpha-D-Man-(1->4)-alpha-L-Rha-(1->3)-alpha-D-Gal-PP-Und alpha-1,3-abequosyltransferase.
Other names: abequosyltransferase
Class: Transferases (EC 2.-.-.-) > Glycosyltransferases (EC 2.4.-.-) > Hexosyltransferases (EC 2.4.1.-)
Comments:
- The enzyme from Salmonella participates in the biosynthesis of the repeat unit of O antigens produced by strains that belong to the A, B and D1-D3 groups.
- The enzyme is able to transfer abequose, paratose, or tyvelose, depending on the availability of the specific dideoxyhexose in a particular strain.
